Relations of Homo sapiens MAS1 in Comparative Toxicogenomics Database, through Pathway Commons

MAS1 is affected by S-(1,2-dichlorovinyl)-L-cysteine [PMID 35811015]; benzo[a]pyrene [PMID 27901495]; cyclosporin A [PMID 27989131]; hydralazine [PMID 17183730]; lipopolysaccharide [PMID 27302421, 35811015]; tert-butyl hydroperoxide [PMID 29432895]; valproic acid [PMID 17183730].